Relations of Homo sapiens UNG in Comparative Toxicogenomics Database, through Pathway Commons
Gene-to-gene relations here were derived automatically, often by joining two papers through a shared chemical. They need not mean that one gene acts on the other.

UNG changes the state of ATM [PMID 34998823]; CHEK2 [PMID 34998823].
UNG controls expression of H2AX [PMID 34998823]; TP53 [PMID 34998823].
UNG has its expression controlled by NOG [PMID 27188386].
UNG is affected by 17beta-estradiol [PMID 14699072, 16474171, 16514628, 27026707]; 2,3,7,8-tetrachlorodibenzodioxine [PMID 20959002, 21215274, 21632981, 32109520]; 2-methylcholine [PMID 21179406]; 5-fluorouracil [PMID 16951200]; Copper [PMID 20971185]; Enterolactone [PMID 19167446]; FR900359 [PMID 37730182]; Glyphosate [PMID 31295307]; N(alpha)-methyl-L-tryptophan [PMID 31054353]; N,N,N',N'-tetrakis(2-pyridylmethyl)ethylenediamine [PMID 12888634]; Resveratrol [PMID 19167446]; acetylsalicylic acid [PMID 11906190]; afimoxifene [PMID 16514628]; all-trans-retinoic acid [PMID 21934132, 33167477]; arsenite(3-) [PMID 22959463]; atrazine [PMID 22378314]; azathioprine [PMID 22623647]; benzo[a]pyrene [PMID 19770486, 21632981, 22316170, 27901495]; biphenyl-4-amine [PMID 24857880]; bis(2-chloroethyl) sulfide [PMID 25102026]; bisphenol A [PMID 16474171, 21786754, 25181051, 30903817]; cadmium atom [PMID 31738976]; caffeine [PMID 35688186]; calcitriol [PMID 21592394]; cannabidiol [PMID 36519830].
UNG is affected by carbamazepine [PMID 24752500, 25979313]; chlorpromazine [PMID 15924885]; cinnamaldehyde [PMID 19000754]; cisplatin [PMID 27594783]; cobalt dichloride [PMID 19320972, 19376846]; copper(II) sulfate [PMID 19549813]; coumestrol [PMID 19167446]; cyclosporin A [PMID 20106945, 21632981, 25562108]; dexamethasone [PMID 25047013]; diazinon [PMID 22964155]; diclofenac [PMID 24752500]; dihydroxyacetone [PMID 32506039]; disodium selenite [PMID 18175754]; dorsomorphin [PMID 27188386]; doxorubicin [PMID 25896364, 29803840, 36634904]; flame retardant [PMID 26808241]; floxuridine [PMID 16951200]; folic acid [PMID 21867686]; fulvestrant [PMID 16514628]; genistein [PMID 16474171]; hydrogen peroxide [PMID 12414654]; indirubin-3'-monoxime [PMID 18958680]; isotretinoin [PMID 20436886]; menadione [PMID 12414654]; nickel dichloride [PMID 17312168].
UNG is affected by paracetamol [PMID 17562736, 21420995, 25704631, 33387578]; phenethyl isothiocyanate [PMID 26678675]; phenylmercury acetate [PMID 26272509, 27188386]; piroxicam [PMID 21858171]; polychlorobiphenyl [PMID 16474171]; progesterone [PMID 18037150]; raloxifene hydrochloride [PMID 16514628]; sodium arsenite [PMID 12377979, 12760830, 25787150, 28595984, 34032870]; sulindac [PMID 11906190]; sunitinib [PMID 31533062]; tert-butyl hydroperoxide [PMID 12414654]; testosterone [PMID 21592394]; thapsigargin [PMID 22378314]; troglitazone [PMID 19631733]; tunicamycin [PMID 22378314]; uranium atom [PMID 15672453]; urethane [PMID 28818685]; valproic acid [PMID 17292431, 23179753, 25979313, 27188386, 28001369]; zinc pyrithione [PMID 21424779].